Curated chemical-gene interactions, Comparative Toxicogenomics Database
Organism: organism not stated

Interactions in context:
- NAT2 protein results in increased acetylation of the compound (PMID 11470991)

Compound: Sulfamethazine (MeSH D013418)
